Factor-IXa (cpd27044) in ModelSEED biochemistry

Synonyms: a factor IXa; activated factor IX

MetaCyc Factor-IXa

Formed in:
- Factor-IX <=> Factor-IXa (rxn18091, EC 3.4.21.27)
- H2O + Factor-IX <=> Factor-IXa (rxn45116, EC 3.4.21.27)